Olfr745 (MGI:MGI:3030579)
GO-CAM causal activity model. Organism: Mus musculus.

Annotated activities:
- Or11h6 acts causally upstream of or within G protein-coupled receptor signaling pathway [sequence alignment: PMID 14611657]
- Or11h6 acts causally upstream of or within sensory perception of smell [sequence alignment: PMID 14611657]
- Or11h6 has olfactory receptor activity [sequence alignment: PMID 14611657]
Other statements:
- Or11h6 (located in membrane) [sequence alignment: PMID 14611657]